Mir384 (MGI:MGI:3619394)
Organism: Mus musculus
Type: Gene Ontology causal activity model

Annotated activities:
- Mir384 acts causally upstream of or within cellular response to leukemia inhibitory factor [expression pattern: PMID 20439489]
- Mir384 acts causally upstream of or within long-term synaptic potentiation [expression pattern: PMID 25858512]